Type: synthetic organic

Targets:
- poly(ADP-ribose) polymerase 1 [PARP1] (inhibitor, inhibition; pIC50 5.2; human; PMID 24188023)
- poly (ADP-ribose) polymerase 3 [PARP3] (inhibitor, inhibition, selective; pIC50 6.1; human; PMID 24188023)

Ligand: ME0328